tetrahomomethionine:2-oxo-acid aminotransferase
KEGG reaction R08638

[Equation]
2-Oxo-8-methylthiooctanoic acid + L-Amino acid <=> Tetrahomomethionine + 2-Oxo acid

[Compounds]
- L-Amino acid (C00151, C2H4NO2R)
- 2-Oxo acid (C00161, C2HO3R)
- 2-Oxo-8-methylthiooctanoic acid (C17224, C9H16O3S)
- Tetrahomomethionine (C17225, C9H19NO2S)

[Substrate-product pairs]
- 2-Oxo-8-methylthiooctanoic acid / Tetrahomomethionine (RC00006)
- L-Amino acid / 2-Oxo acid (RC00025)

[Pathways]
- Glucosinolate biosynthesis (map00966)
- 2-Oxocarboxylic acid metabolism (map01210)

[Enzymes]
- (EC 2.6.1.-)
